mevalonate pathway I

Organism: Saccharomyces cerevisiae S288C
Source: YeastPathways SGD 22.5

Identifier: PWY-922
Synonyms: isoprenoid pathway; MVA pathway; isopentenyl diphosphate biosynthesis; dimethylallyl diphosphate biosynthesis
Pathway class: Mevalonate Pathways
Part of: superpathway of ergosterol biosynthesis I
Linked pathways: acetyl-CoA -> pyruvate decarboxylation to acetyl CoA; dimethylallyl diphosphate -> trans, trans-farnesyl diphosphate biosynthesis; (2E,6E)-farnesyl diphosphate -> superpathway of ergosterol biosynthesis I

Steps:
1. 2 acetyl-CoA <=> acetoacetyl-CoA + coenzyme A (EC 2.3.1.16, 2.3.1.9; ACETYL-COA-ACETYLTRANSFER-RXN)
   enzyme: acetyl-CoA C-acyltransferase, encoded by POT1 (YIL160C)
   enzyme: acetyl-CoA acetyltransferase, encoded by ERG10 (YPL028W); evidence: experimental. Note: Cytoplasmic acetyl-CoA acetyltransferase catalyzes the first reaction in the mevalonate pathway. [PMID 7989303, 9885152]
2. acetoacetyl-CoA + H2O + acetyl-CoA => H+ + coenzyme A + (S)-3-hydroxy-3-methylglutaryl-CoA (EC 2.3.3.10; HYDROXYMETHYLGLUTARYL-COA-SYNTHASE-RXN)
   enzyme: hydroxymethylglutaryl-CoA synthase, encoded by ERG13 (YML126C); inhibited by coenzyme A, N-ethylmaleimide, arsenite, acetoacetyl-CoA (competitive), p-chloromercuribenzoate, Cd2+, 2-bromoacetyl CoA, phenylarsenious oxide, (S)-3-hydroxy-3-methylglutaryl-CoA (competitive); evidence: experimental. Note: Hydroxymethylglutaryl-CoA synthase catalyzes the second reaction in the mevalonate pathway. [PMID 4561618, 4561617, 5933877, 5933879, 9784867, 9885152]
3. 2 H+ + 2 NADPH + (S)-3-hydroxy-3-methylglutaryl-CoA <=> 2 NADP+ + coenzyme A + (R)-mevalonate (EC 1.1.1.34; 1.1.1.34-RXN)
   enzyme: 3-hydroxy-3methylglutary-CoA reductase, encoded by HMG2 (YLR450W); inhibited by ergosterol; evidence: experimental
   enzyme: 3-hydroxy-3-methylglutaryl-CoA reductase, encoded by HMG1 (YML075C); inhibited by ergosterol; evidence: experimental
4. (R)-mevalonate + ATP <=> H+ + (R)-mevalonate 5-phosphate + ADP (EC 2.7.1.36; MEVALONATE-KINASE-RXN)
   enzyme: mevalonate kinase, encoded by ERG12 (YMR208W); evidence: experimental. Note: Mevalonate kinase catalyzes the fourth reaction in the mevalonate pathway. This is the first reaction in the ATP-requiring part of the pathway leading to isoprenoid formation. [PMID 2161381, 9885152]
5. (R)-mevalonate 5-phosphate + ATP <=> (R)-mevalonate diphosphate + ADP (EC 2.7.4.2; PHOSPHOMEVALONATE-KINASE-RXN)
   enzyme: phosphomevalonate kinase, encoded by ERG8 (YMR220W); evidence: experimental, PMID 1846667
6. (R)-mevalonate diphosphate + ATP => phosphate + CO2 + isopentenyl diphosphate + ADP (EC 4.1.1.33; DIPHOSPHOMEVALONTE-DECARBOXYLASE-RXN)
   enzyme: mevalonate pyrophosphate decarboxylase, encoded by MVD1 (YNR043W)
   enzyme: mevalonate diphosphate decarboxylase, encoded by MVD1 (YNR043W); Km ATP 61 µM, (R)-mevalonate diphosphate 123 µM; kcat (R)-mevalonate diphosphate 4.9 /s; evidence: experimental, PMID 9244250, 15169949
7. isopentenyl diphosphate <=> dimethylallyl diphosphate (EC 5.3.3.2; IPPISOM-RXN)
   enzyme: IPP isomerase, encoded by IDI1 (YPL117C); evidence: experimental, PMID 2681212. Note: IPP isomerase catalyzes the seventh reaction in the mevalonate pathway. The reaction is an interconversion of isopentenyl diphosphate (IPP) and dimethylallyl diphosphate (DMAPP) by a stereoselective antarafacial transposition of hydrogen. [PMID 1390779, 2681212, 9885152]

Genes (9): POT1, ERG10, ERG13, HMG2, HMG1, ERG12, ERG8, MVD1, IDI1
